Candidate Homo sapiens genes, from OCR of the figure and alias matching: ZNHIT3, ATRIP, ATR, RPL12, NUFIP1

Caption: The biological functions of NUFIP1 is involved in diverse biological processes, including ribophagy, rRNA biogenesis, and DNA damage repair. NUFIP1 promotes the formation of the pre-snoRNP complex, which participates in pre-rRNA 2′-O-methylation. Under starvation stress or mTORC1 inhibition (e.g., Torin1), NUFIP1 translocates to the cytoplasm with ZNHIT3, where it interacts with LC3B and promotes ribophagy. Following NUFIP1 knockdown, tumor cells activate the p53/p21 and caspase pathways. Additionally, NUFIP1 is involved in DDR pathways through interactions with RPA, recruiting the ATR–ATRIP complex
Paper: NUFIP1 at the crossroads of ribophagy and disease: unveiling therapeutic implications. Zhifu Li, et al. J Transl Med. 2026;24(NA). PMC12801671, F2
Pathway figure: Biological functions of NUFIP1 is involved in diverse biological processes, including ribophagy, rRNA biogenesis, and DNA damage repair
